Biochemical mechanisms mediating 5-HT6 receptor functions
5-HT6 receptors and Alzheimer's disease. María Javier Ramírez. Alzheimers Res Ther. 2013;5(2):15-15. PMC3706851, F2

Biochemical mechanisms mediating 5-HT6 receptor functions. In addition to activating cAMP signaling pathways, 5-HT6 receptors activate Ca2+ signaling and the extracellular signal-regulated kinase 1/2 (ERK1/2) via Fyn-dependent pathway.

Candidate Homo sapiens genes, from OCR of the figure and alias matching: ADCY3, MAP2K2, ADCY9, ADCY5, ADCY2, MAP2K1, FYN, ADCY7, ADCY6, ADCY1, ADCY4, ADCY10, ADCY8
